# TyrR regulon

Organism: Shewanella piezotolerans WP3
Source: RegPrecise 3
Regulator type: Transcription factor
Regulation mode: activator
Size: 33 genes in 16 operons
Method: comparative genomics reconstruction; positions are relative to the first gene's start codon

Regulated operons:
- aprE. Site: ACGTAAAGAAATCTGTCCAC at -171 (score 4). Genes: aprE (swp_3159): Alkaline serine protease.
- brnQ. Site: GTGTAAACCAAATATTACAC at -153 (score 5). Genes: brnQ (swp_4229): Branched-chain amino acid transport system carrier protein.
- hmgC-hmgB. Site: CTGTAATTATATGTTTACAA at -179 (score 4.8). Genes: hmgC (swp_1653): Fumarylacetoacetase (EC 3.7.1.2); hmgB (swp_1654): Maleylacetoacetate isomerase (EC 5.2.1.2).
- liuR-liuA-liuB-liuC-liuD-liuD-liuE. Site: TTGGCACGCACAATTGACAT at -76 (score 4.2). Genes: liuR (swp_3441): Predicted transcriptional regulator LiuR of leucine degradation pathway, MerR family; liuA (swp_3442): Isovaleryl-CoA dehydrogenase (EC 1.3.99.10); liuB (swp_3443): Methylcrotonyl-CoA carboxylase carboxyl transferase subunit (EC 6.4.1.4); liuC (swp_3444): Methylglutaconyl-CoA hydratase (EC 4.2.1.18); liuD (swp_3445): Methylcrotonyl-CoA carboxylase biotin-containing subunit (EC 6.4.1.4); liuD (swp_3446): Methylcrotonyl-CoA carboxylase biotin-containing subunit (EC 6.4.1.4); liuE (swp_3448): Hydroxymethylglutaryl-CoA lyase (EC 4.1.3.4).
- tyrR. Site: cTGTAAAcaagtCTTgcCAC at -309 (score 4.6). Genes: tyrR (swp_1652): Transcriptional regulator of aromatic amino acid biosynthesis.
- ldh. Site: GTGGAAAGCAGAATTGCCAC at -158 (score 4.8). Genes: ldh (swp_1857): Leucine dehydrogenase (EC 1.4.1.9).
- Sfri_3409-Sfri_3410. Site: AAGTAAAGCTCACTTTACAA at -47 (score 4.4). Genes: Sfri_3409 (swp_0181): hypothetical protein; Sfri_3410 (swp_0180): transcriptional regulator, XRE family protein.
- SO1117. Site: GTGTCAGCAGAAGTTGCCAT at -106 (score 4). Genes: SO1117 (swp_1181): peptidase M17, leucyl aminopeptidase.
- pepD. Site: ATGGCAACTTCTGCTGACAC at -140 (score 4). Genes: pepD (swp_1180): Aminoacyl-histidine dipeptidase (Peptidase D) (EC 3.4.13.3).
- mdeA. Site: ACGTAACATATATTTTACAA at -242 (score 4.1). Genes: mdeA (swp_3243): Methionine gamma-lyase (EC 4.4.1.11).
- pep3. Site: TAGGAAACCTTTTCTTACAC at -189 (score 3.9). Genes: pep3 (swp_3866): peptidase, M13 family.
- phhA-phhB. Sites: CTGTAAATTATGGCTTACAA at -188 (score 4.6); ATGTAAACTTATGGTTACGC at -123 (score 4.5). Genes: phhA (swp_1650): Phenylalanine-4-hydroxylase (EC 1.14.16.1); phhB (swp_1651): Pterin-4-alpha-carbinolamine dehydratase (EC 4.2.1.96).
- ivdA-ivdB-ivdC-ivdD-ivdE-ivdF-ivdG. Site: TTTTAAGTTGATGTTTACAC at -75 (score 3.8). Genes: ivdA (swp_3387): 3-ketoacyl-CoA thiolase [isoleucine degradation] (EC 2.3.1.16); ivdB (swp_3386): Methylmalonate-semialdehyde dehydrogenase (EC 1.2.1.27); ivdC (swp_3385): Branched-chain acyl-CoA dehydrogenase (EC 1.3.99.12); ivdD (swp_3384): Enoyl-CoA hydratase [valine degradation] (EC 4.2.1.17) / Enoyl-CoA hydratase [isoleucine degradation] (EC 4.2.1.17); ivdE (swp_3383): 3-hydroxyisobutyryl-CoA hydrolase (EC 3.1.2.4); ivdF (swp_3382): 3-hydroxyisobutyrate dehydrogenase (EC 1.1.1.31); ivdG (swp_3381): 3-hydroxyacyl-CoA dehydrogenase [isoleucine degradation] (EC 1.1.1.35).
- aceB. Site: CTGTATTTATAATATTACAC at -412 (score 4.2). Genes: aceB (swp_1433): Malate synthase (EC 2.3.3.9).
- bkdA1-bkdA2-bkdB. Site: ATGTAAACCAATATATACAT at -162 (score 4.8). Genes: bkdA1 (swp_2606): Branched-chain alpha-keto acid dehydrogenase, E1 component, alpha subunit (EC 1.2.4.4); bkdA2 (swp_2605): Branched-chain alpha-keto acid dehydrogenase, E1 component, beta subunit (EC 1.2.4.4); bkdB (swp_2604): Dihydrolipoamide acyltransferase component of branched-chain alpha-keto acid dehydrogenase complex (EC 2.3.1.168).
- tyrB. Site: TTGGAATCAATAATTGCCAG at -147 (score 4.2). Genes: tyrB (swp_2486): Tyrosine aminotransferase (EC 2.6.1.42).

Biological process: Amino acid utilization
Effector: Tyrosine; Phenylalanine
Regulator family: TyrR
Regulator locus tag: swp_1652
Regulog: TyrR - Shewanellaceae
